MNXR171566: reaction in the MetaNetX namespace

Reaction: N(epsilon)-GMP-L-lysyl-[protein] + a 5'-end diphospho-adenosine in mRNA = a 5'-end (5'-triphosphoguanosine)-adenosine in mRNA + L-lysyl-[protein]
Not balanced or not checked.
Compounds:
- N(epsilon)-GMP-L-lysyl-[protein] (MNXM1090793; rheaG:13946)
- a 5'-end diphospho-adenosine in mRNA (MNXM1091128; rheaG:15678)
- a 5'-end (5'-triphosphoguanosine)-adenosine in mRNA (MNXM1091130; rheaG:15680)
- L-lysyl-[protein] (MNXM1091310; rheaG:9752)

The same reaction in each source database:
- Rhea 60840: a 5'-end diphospho-adenosine in mRNA + N(epsilon)-GMP-L-lysyl-[protein] + 2 H(+) = a 5'-end (5'-triphosphoguanosine)-adenosine in mRNA + L-lysyl-[protein]
